EC 2.6.99.3: O-ureido-L-serine synthase (BRENDA)
BRENDA pathways: D-cycloserine biosynthesis
MetaCyc pathways: D-cycloserine biosynthesis

Kumagai, T.; Koyama, Y.; Oda, K.; Noda, M.; Matoba, Y.; Sugiyama, M.; Antimicrob. Agents Chemother. 54, 1132-1139 (2010) Molecular cloning and heterologous expression of a biosynthetic gene cluster for the antitubercular agent D-cycloserine produced by Streptomyces lavendulae
Organisms: Streptomyces lavendulae, Streptomyces lavendulae ATCC 11924
Protein: dcsD (D2Z027) [Streptomyces lavendulae, Streptomyces lavendulae ATCC 11924]
Natural substrates and products: O-acetyl-L-serine + hydroxyurea -> O-ureido-L-serine + acetate (the enzyme participates in the biosynthetic pathway of D-cycloserine, an antibiotic substance produced by several Streptomyces species) [Streptomyces lavendulae, Streptomyces lavendulae ATCC 11924]
Substrates and products: O-acetyl-L-serine + hydroxyurea -> O-ureido-L-serine + acetate (O-ureido-L-serine i.e. (2S)-2-amino-3-[(carbamoylamino)oxy]propanoate) [Streptomyces lavendulae, Streptomyces lavendulae ATCC 11924]
Names used: DcsD [Streptomyces lavendulae]

Uda, N.; Matoba, Y.; Kumagai, T.; Oda, K.; Noda, M.; Sugiyama, M . Establishment of an in vitro D-cycloserine-synthesizing system by using O-ureido-L-serine synthase and D-cycloserine synthetase found in the biosynthetic pathway (2013), Antimicrob. Agents Chemother., 57, 2603-2612.
Organisms: Streptomyces lavendulae, Streptomyces lavendulae ATCC 11924
Protein: dcsD (D2Z027) [Streptomyces lavendulae, Streptomyces lavendulae ATCC 11924]
Natural substrates and products: O-acetyl-L-serine + hydroxyurea -> O-ureido-L-serine + acetate (the enzyme participates in the biosynthetic pathway of D-cycloserine, an antibiotic substance produced by several Streptomyces species) [Streptomyces lavendulae, Streptomyces lavendulae ATCC 11924]
Substrates and products: O-acetyl-L-serine + hydroxyurea -> O-ureido-L-serine + acetate (O-ureido-L-serine i.e. (2S)-2-amino-3-[(carbamoylamino)oxy]propanoate. No activity with O3-acetyl-D-serine and L-serine. The enzyme prefers sulfide as the second substrate, followed by hydroxyurea, L-homocysteine, and thiosulfate. The enzyme also catalyzes the reaction with O-acetyl-L-serine and hydrogen sulfide (with 80fold higher catalytic efficiency)) [Streptomyces lavendulae, Streptomyces lavendulae ATCC 11924]
KM: 9 mM for Hydroxyurea (30°C, pH 8.0) [Streptomyces lavendulae]
kcat: 11 s-1 for Hydroxyurea (30°C, pH 8.0) [Streptomyces lavendulae]
kcat/KM: 0.15 mM-1 s-1 for O-acetyl-L-serine (30°C, pH 8.0, cosubstrate: hydroxyurea) [Streptomyces lavendulae]; 1.2 mM-1 s-1 for Hydroxyurea (30°C, pH 8.0) [Streptomyces lavendulae]
Subunits: tetramer (4 * 36000, SDS-PAGE) [Streptomyces lavendulae]
Molecular weight: 36000 Da (4 * 36000, SDS-PAGE) [Streptomyces lavendulae]; 126000 Da (gel filtration) [Streptomyces lavendulae]
pH optimum: 8 (assay at) [Streptomyces lavendulae]; 9 (activity increases from pH 5.0 to pH 9.0) [Streptomyces lavendulae]
pH range: 7.5-9 (activity at pH 7.5 is about 45% compared to activity at pH 9.0) [Streptomyces lavendulae]
Temperature optimum: 30 °C (assay at) [Streptomyces lavendulae]
Cloning: expression in Escherichia coli [Streptomyces lavendulae]
Names used: DcsD [Streptomyces lavendulae]

Kumagai, T.; Ozawa, T.; Tanimoto, M.; Noda, M.; Matoba, Y.; Sugiyama, M. High-level heterologous production of D-cycloserine by Escherichia coli (2015), Appl. Environ. Microbiol., 81, 7881-7887.
Organisms: Streptomyces lavendulae, Streptomyces lavendulae ATCC 11924
Protein: dcsD (D2Z027) [Streptomyces lavendulae, Streptomyces lavendulae ATCC 11924]
Substrates and products: enzyme additionally catalyzes the formation of L-cysteine from O-acetyl-L-serine and H2S, reaction of EC 2.5.1.47 [Streptomyces lavendulae, Streptomyces lavendulae ATCC 11924]; O-acetyl-L-serine + hydroxyurea -> O-ureido-L-serine + acetate [Streptomyces lavendulae, Streptomyces lavendulae ATCC 11924]
Application: synthesis (expression of a D-cycloserine biosynthetic gene cluster consisting of 10 open reading frames (dcsA to dcsJ) from Streptomyces lavendulae ATCC 11924 in Escherichia coli. When L-serine and hydroxyurea, the precursors of D-cycloserine, are incubated together with the Escherichia coli resting cell suspension, the cells produce significant amounts of D-cycloserine (350 microM). To increase the productivity, the dcsJ gene, which might be responsible for the excretion, is connected downstream of the four genes, resulting in production of D-cycloserine at 660 microM. To repress the side catalytic activity of DcsD, i.e. the formation of L-cysteine from O-acetylserine and H2S, Escherichia coli chromosomal cysJ and cysK genes, encoding the sulfite reductase alpha subunit and O-acetylserine sulfhydrylase, respectively, are disrupted. The final strain produces 980 microM D-cycloserine) [Streptomyces lavendulae]
Names used: DcsD [Streptomyces lavendulae]

Uda, N.; Matoba, Y.; Oda, K.; Kumagai, T.; Sugiyama, M. The structural and mutational analyses of O-ureido-L-serine synthase necessary for D-cycloserine biosynthesis (2015), FEBS J., 282, 3929-3944.
Organisms: Streptomyces lavendulae, Streptomyces lavendulae ATCC 11924
Protein: dcsD (D2Z027) [Streptomyces lavendulae, Streptomyces lavendulae ATCC 11924]
Substrates and products: enzyme additionally catalyzes the formation of L-cysteine from O-acetyl-L-serine and H2S, reaction of EC 2.5.1.47. The kcat/Km value of DcsD for L-cysteine synthesis is 80fold higher than that for O-ureido-L-serine synthesis [Streptomyces lavendulae, Streptomyces lavendulae ATCC 11924]; O-acetyl-L-serine + hydroxyurea -> O-ureido-L-serine + acetate [Streptomyces lavendulae, Streptomyces lavendulae ATCC 11924]
Cofactors: pyridoxal 5'-phosphate [Streptomyces lavendulae]
KM: 9 mM for Hydroxyurea (wild-type, pH 8.0, 30°C) [Streptomyces lavendulae]; 18 mM for Hydroxyurea (mutant Y97F, pH 8.0, 30°C) [Streptomyces lavendulae]
kcat: 4.6 s-1 for Hydroxyurea (mutant Y97F, pH 8.0, 30°C) [Streptomyces lavendulae]; 11 s-1 for Hydroxyurea (wild-type, pH 8.0, 30°C) [Streptomyces lavendulae]
kcat/KM: 0.002 mM-1 s-1 for Hydroxyurea (mutant S121M, pH 8.0, 30°C) [Streptomyces lavendulae]; 0.088 mM-1 s-1 for Hydroxyurea (mutant Y97M, pH 8.0, 30°C) [Streptomyces lavendulae]; 0.094 mM-1 s-1 for Hydroxyurea (mutant S121A, pH 8.0, 30°C) [Streptomyces lavendulae]; 0.22 mM-1 s-1 for Hydroxyurea (mutant V74T, pH 8.0, 30°C) [Streptomyces lavendulae]; 0.25 mM-1 s-1 for Hydroxyurea (mutant Y97F, pH 8.0, 30°C) [Streptomyces lavendulae]; 1.2 mM-1 s-1 for Hydroxyurea (wild-type, pH 8.0, 30°C) [Streptomyces lavendulae]
Variants: K43A (mutation in invariant Lys43 residue, inactive. Mutant forms an external aldimine adduct upon addition of L-methionine or O-ureido-L-serine) [Streptomyces lavendulae]; S121A (decreased activity for synthesis of ureido-L-serine, increased activity for synthesis of L-cysteine) [Streptomyces lavendulae]; S121M (decreased activity for synthesis of ureido-L-serine, increased activity for synthesis of L-cysteine) [Streptomyces lavendulae]; V74T (decreased activity for synthesis of ureido-L-serine, increased activity for synthesis of L-cysteine) [Streptomyces lavendulae]; Y97F (decreased activity for synthesis of ureido-L-serine, increased activity for synthesis of L-cysteine) [Streptomyces lavendulae]; Y97M (decreased activity for synthesis of ureido-L-serine, increased activity for synthesis of L-cysteine) [Streptomyces lavendulae]
Subunits: tetramer (both in solution and in a crystalline state, crystallization data) [Streptomyces lavendulae]
Crystal structure: wild-type and mutant K43A, to 2.25 and 1.9 A resolution, respectively. Each monomer of DcsD takes a typical fold of type II pyridoxal 5'-phosphate enzymes with the cofactor pyridoxal 5'-phosphate covalently bound to invariant Lys residue (Lys43) at the active site. The pyridine ring of pyridoxal 5'-phoshate makes hydrogen bonds with invariant Asn73 and Ser265 residues. Its phosphate group makes hydrogen bonds with Gly177, Thr178, Thr179 and Thr181 residues [Streptomyces lavendulae]
Cloning: expression in Escherichia coli [Streptomyces lavendulae]
Names used: DcsD [Streptomyces lavendulae]